RHEA:71479: neurotensin + H2O = neurotensin(1-10) + L-tyrosyl-L-isoleucyl-L-leucine

Left side:
- neurotensin [neurotensin(1+)]: CHEBI:147362; formula C78H122N21O20, charge 1; SMILES CC[C@H](C)[C@H](NC(=O)[C@H](Cc1ccc(O)cc1)NC(=O)[C@@H]1CCCN1C(=O)[C@H](CCCNC(N)=[NH2+])NC(=O)[C@H](CCCNC(N)=[NH2+])NC(=O)[C@@H]1CCCN1C(=O)[C@H](CCCC[NH3+])NC(=O)[C@H](CC(N)=O)NC(=O)[C@H](CCC(=O)[O-])NC(=O)[C@H](Cc1ccc(O)cc1)NC(=O)[C@H](CC(C)C)NC(=O)[C@@H]1CCC(=O)N1)C(=O)N[C@@H](CC(C)C)C(=O)[O-]
- H2O [water]: CHEBI:15377; formula H2O, charge 0; SMILES O
Right side:
- neurotensin(1-10) [neurotensin(1-10)(1+)]: CHEBI:190705; formula C57H91N18O16, charge 1; SMILES CC(C)C[C@H](NC(=O)[C@@H]1CCC(=O)N1)C(=O)N[C@@H](Cc1ccc(O)cc1)C(=O)N[C@@H](CCC(=O)[O-])C(=O)N[C@@H](CC(N)=O)C(=O)N[C@@H](CCCC[NH3+])C(=O)N1CCC[C@H]1C(=O)N[C@@H](CCCNC(N)=[NH2+])C(=O)N[C@@H](CCCNC(N)=[NH2+])C(=O)N1CCC[C@H]1C(=O)[O-]
- L-tyrosyl-L-isoleucyl-L-leucine [Tyr-Ile-Leu zwitterion]: CHEBI:190707; formula C21H33N3O5, charge 0; SMILES CC[C@H](C)[C@H](NC(=O)[C@@H]([NH3+])Cc1ccc(O)cc1)C(=O)N[C@@H](CC(C)C)C(=O)[O-]
Reaction SMILES (left to right): CC[C@H](C)[C@H](NC(=O)[C@H](CC1=CC=C(O)C=C1)NC(=O)[C@@H]1CCCN1C(=O)[C@H](CCCNC(N)=[NH2+])NC(=O)[C@H](CCCNC(N)=[NH2+])NC(=O)[C@@H]1CCCN1C(=O)[C@H](CCCC[NH3+])NC(=O)[C@H](CC(N)=O)NC(=O)[C@H](CCC(=O)[O-])NC(=O)[C@H](CC1=CC=C(O)C=C1)NC(=O)[C@H](CC(C)C)NC(=O)[C@@H]1CCC(=O)N1)C(=O)N[C@@H](CC(C)C)C(=O)[O-].[H]O[H]>>CC(C)C[C@H](NC(=O)[C@@H]1CCC(=O)N1)C(=O)N[C@@H](CC1=CC=C(O)C=C1)C(=O)N[C@@H](CCC(=O)[O-])C(=O)N[C@@H](CC(N)=O)C(=O)N[C@@H](CCCC[NH3+])C(=O)N1CCC[C@H]1C(=O)N[C@@H](CCCNC(N)=[NH2+])C(=O)N[C@@H](CCCNC(N)=[NH2+])C(=O)N1CCC[C@H]1C(=O)[O-].CC[C@H](C)[C@H](NC(=O)[C@@H]([NH3+])CC1=CC=C(O)C=C1)C(=O)N[C@@H](CC(C)C)C(=O)[O-]
Status: approved, chemically balanced.

Enzymes curated in Swiss-Prot (6 proteins, 6 organisms):
- Homo sapiens (Human): MME, Neprilysin (P08473; physiological direction left-to-right; experimental; PMID:6208535)
- Mus musculus (Mouse): Mme, Neprilysin (Q61391; physiological direction left-to-right; by similarity)
- Oryctolagus cuniculus (Rabbit): MME, Neprilysin (P08049; physiological direction left-to-right; by similarity)
- Pongo abelii (Sumatran orangutan) (Pongo pygmaeus abelii): MME, Neprilysin (Q5RE69; physiological direction left-to-right; by similarity)
- Rattus norvegicus (Rat): Mme, Neprilysin (P07861; physiological direction left-to-right; by similarity)
- Sus scrofa (Pig): MME, Neprilysin (P19621; physiological direction left-to-right; by similarity)

Literature: PMID:6208535
